DHRS4: pathway-derived functional interactions
Reactome functional interaction network. Organism: Homo sapiens.

DHRS4 is functionally linked, without direction, to [same complex, shared input] PEX10, PEX12, PEX13, PEX14, PEX2, PEX5.